# FAS-associated death domain protein (FADD, UniProt Q13158)

Organism: Homo sapiens

## Function
Apoptotic adaptor molecule that recruits caspase-8 or caspase-10 to the activated Fas (CD95) or TNFR-1 receptors. The resulting aggregate called the death-inducing signaling complex (DISC) performs caspase-8 proteolytic activation. Active caspase-8 initiates the subsequent cascade of caspases mediating apoptosis. Involved in interferon-mediated antiviral immune response, playing a role in the positive regulation of interferon signaling.

## Reactions it takes part in
[Tumor necrosis factor ligand superfamily member 6:Tumor necrosis factor receptor superfamily member 6 (FAS):Fas associated factor 1:FAS-associated death domain protein:Death domain-associated protein 6:Caspase-10] => Dual specificity mitogen-activated protein kinase kinase 4 + Phosphate
FASL+FAS complex + FAS-associated death domain protein => FASL+FAS+FADD complex

## Regulation
FLICE-RIP2 Complex inhibits (-) FAS-associated death domain protein
Tumor necrosis factor activates (+) [Tumor necrosis factor receptor superfamily, member 1A:Tumor necrosis factor receptor superfamily member 1B:FAS-associated death domain protein:Tumor necrosis factor receptor type 1-associated DEATH domain protein:Receptor-interacting serine/threonine-protein kinase 1:TNF receptor-associated factor 6]